O1a-O2x:*-P1b:C1y-C1y; P1b-P1b:O1c+*-*+O2x:O1c+O1c+O2b-O1c+O1c+O2x
KEGG reaction class RC00296 (atom-type changes at the reaction centre, the different atoms and the matched atoms)

## Substrate-product pairs
- GMP / 3',5'-Cyclic GMP
- Cyclic di-3',5'-adenylate / 5'-O-Phosphonoadenylyl-(3'->5')-adenosine
- D-Ribose 1,5-bisphosphate / alpha-D-Ribose 1,2-cyclic phosphate 5-phosphate
- alpha-D-Ribose 1,2-cyclic phosphate 5-phosphate / D-Ribose 2,5-bisphosphate
- Nucleoside 5'-phosphate / 3',5'-Cyclic nucleotide
- 3'-UMP / 2',3'-Cyclic UMP
- 3',5'-Cyclic diGMP / 5'-Phosphoguanylyl(3'->5')guanosine
- RNA 3'-terminal-phosphate / RNA terminal-2',3'-cyclic-phosphate
- 2',3'-Cyclic nucleotide / Nucleoside 2'-phosphate
- Inositol 1-phosphate / D-myo-Inositol 1,2-cyclic phosphate
- 2',3'-Cyclic nucleotide / Nucleoside 3'-phosphate
- RNA terminal-2',3'-cyclic-phosphate / RNA 2'-terminal-phosphate
- 3'-AMP / 2',3'-Cyclic AMP
- Guanosine 3'-phosphate / 2',3'-Cyclic GMP
- 2',3'-Cyclic CMP / 3'-CMP
- RNA / RNA(circular)
- AMP / 3',5'-Cyclic AMP

## Reactions
- 3',5'-Cyclic GMP + H2O <=> GMP (R01234)
- Cyclic di-3',5'-adenylate + H2O <=> 5'-O-Phosphonoadenylyl-(3'->5')-adenosine (R12345)
- alpha-D-Ribose 1,2-cyclic phosphate 5-phosphate + H2O <=> D-Ribose 1,5-bisphosphate (R10205)
- alpha-D-Ribose 1,2-cyclic phosphate 5-phosphate + H2O <=> D-Ribose 2,5-bisphosphate (R10972)
- 3',5'-Cyclic nucleotide + H2O <=> Nucleoside 5'-phosphate (R03259)
- 2',3'-Cyclic UMP + H2O <=> 3'-UMP (R03538)
- 3',5'-Cyclic diGMP + H2O <=> 5'-Phosphoguanylyl(3'->5')guanosine (R08991)
- ATP + RNA 3'-terminal-phosphate <=> AMP + Diphosphate + RNA terminal-2',3'-cyclic-phosphate (R04274)
- 2',3'-Cyclic nucleotide + H2O <=> Nucleoside 2'-phosphate (R03422)
- D-myo-Inositol 1,2-cyclic phosphate + H2O <=> Inositol 1-phosphate (R03333)
- 2',3'-Cyclic nucleotide + H2O <=> Nucleoside 3'-phosphate (R03423)
- GTP + RNA 3'-terminal-phosphate <=> GMP + Diphosphate + RNA terminal-2',3'-cyclic-phosphate (R10537)
- RNA terminal-2',3'-cyclic-phosphate + H2O <=> RNA 2'-terminal-phosphate (R11786)
- 2',3'-Cyclic AMP + H2O <=> 3'-AMP (R03537)
- 2',3'-Cyclic GMP + H2O <=> Guanosine 3'-phosphate (R05135)
- 2',3'-Cyclic CMP + H2O <=> 3'-CMP (R03929)
- ATP + RNA <=> AMP + Diphosphate + RNA(circular) (R00436)
- 3',5'-Cyclic AMP + H2O <=> AMP (R00191)

## Pathways
- Purine metabolism (rn00230)
- Pyrimidine metabolism (rn00240)
- Phosphonate and phosphinate metabolism (rn00440)
- Metabolic pathways (rn01100)

## Orthologs
- 2',3'-cyclic-nucleotide 2'-phosphodiesterase / 3'-nucleotidase [EC:3.1.4.16 3.1.3.6] (K01119)
- 3',5'-cyclic-nucleotide phosphodiesterase [EC:3.1.4.17] (K01120)
- RNA 2',3'-cyclic 3'-phosphodiesterase [EC:3.1.4.58] (K01975)
- 3',5'-cyclic-AMP phosphodiesterase [EC:3.1.4.53] (K03651)
- phosphoribosyl 1,2-cyclic phosphate phosphodiesterase [EC:3.1.4.55] (K06167)
- 3',5'-cyclic-nucleotide phosphodiesterase [EC:3.1.4.17] (K07097)
- 2',3'-cyclic-nucleotide 2'-phosphodiesterase / 3'-nucleotidase / 5'-nucleotidase [EC:3.1.4.16 3.1.3.6 3.1.3.5] (K08693)
- rod cGMP-specific 3',5'-cyclic phosphodiesterase subunit alpha [EC:3.1.4.35] (K08718)
- 2',3'-cyclic-nucleotide 2'-phosphodiesterase [EC:3.1.4.16] (K09769)
- c-di-GMP-specific phosphodiesterase [EC:3.1.4.52] (K13243)
- c-di-GMP-specific phosphodiesterase [EC:3.1.4.52] (K13244)
- c-di-GMP-specific phosphodiesterase [EC:3.1.4.52] (K13245)
- c-di-GMP phosphodiesterase [EC:3.1.4.52] (K13246)
- cAMP-specific phosphodiesterase 4 [EC:3.1.4.53] (K13293)
- cAMP-specific phosphodiesterase [EC:3.1.4.53] (K13294)
- cGMP-inhibited 3',5'-cyclic phosphodiesterase B [EC:3.1.4.17] (K13296)
- dual 3',5'-cyclic-AMP and -GMP phosphodiesterase 11 [EC:3.1.4.17 3.1.4.35] (K13298)
- calcium/calmodulin-dependent 3',5'-cyclic nucleotide phosphodiesterase [EC:3.1.4.17] (K13755)
- rod cGMP-specific 3',5'-cyclic phosphodiesterase subunit beta [EC:3.1.4.35] (K13756)
- cone cGMP-specific 3',5'-cyclic phosphodiesterase subunit alpha' [EC:3.1.4.35] (K13757)
- retinal rod rhodopsin-sensitive cGMP 3',5'-cyclic phosphodiesterase subunit delta (K13758)
- retinal rod rhodopsin-sensitive cGMP 3',5'-cyclic phosphodiesterase subunit gamma (K13759)
- retinal cone rhodopsin-sensitive cGMP 3',5'-cyclic phosphodiesterase subunit gamma (K13760)
- high affinity cGMP-specific 3',5'-cyclic phosphodiesterase 9 [EC:3.1.4.35] (K13761)
- cGMP-specific 3',5'-cyclic phosphodiesterase [EC:3.1.4.35] (K13762)
- cGMP-specific 3',5'-cyclic phosphodiesterase, invertebrate [EC:3.1.4.35] (K13763)
- cGMP-dependent 3',5'-cyclic phosphodiesterase [EC:3.1.4.17] (K18283)
- high affinity cAMP-specific 3',5'-cyclic phosphodiesterase 7 [EC:3.1.4.53] (K18436)
- high affinity cAMP-specific and IBMX-insensitive 3',5'-cyclic phosphodiesterase 8 [EC:3.1.4.53] (K18437)
- cAMP and cAMP-inhibited cGMP 3',5'-cyclic phosphodiesterase 10 [EC:3.1.4.17 3.1.4.35] (K18438)
- cGMP-inhibited 3',5'-cyclic phosphodiesterase A [EC:3.1.4.17] (K19021)
- phosphoribosyl 1,2-cyclic phosphate 1,2-diphosphodiesterase [EC:3.1.4.57] (K20859)
- cyclic-di-AMP phosphodiesterase [EC:3.1.4.59] (K22927)
- 2',3'-cyclic-nucleotide 2'-phosphodiesterase / phosphoenolpyruvate phosphatase [EC:3.1.4.16 3.1.3.60] (K24670)
